A KEGG ortholog group

Pathways:
  Two-component system (map02020)

Functional classification:
  KEGG Orthology (KO) > Brite Hierarchies > Protein families: metabolism > Photosynthesis proteins
  Photosynthesis proteins > Anoxygenic photosystem > Purple bacteria - Photosystem II related [OT] > LH2

Name of this ortholog: light-harvesting protein B-800-850 beta chain
KEGG ortholog K08939
Symbol: pucB
